Reaction: (6aR,11aR)-3,9-dihydroxypterocarpan + H2O = (3R,4R)-7,2',4'-trihydroxyisoflavanol
Mass and charge balanced.

The same reaction in each source database:
- MetaCyc: (3R,4R)-7,2',4'-trihydroxyisoflavanol => (6aR,11aR)-3,9-dihydroxypterocarpan + H2O
- Rhea: (3R,4R)-7,2',4'-trihydroxyisoflavanol = (6aR,11aR)-3,9-dihydroxypterocarpan + H2O
- ModelSEED: (3R)-3-(2,4-dihydroxyphenyl)-3,4-dihydro-2H-1-benzopyran-4,7-diol = H2O + (6aR,11aR)-3,9-Dihydroxypterocarpan

Names: pterocarpan synthase
EC numbers: 4.2.1.139 (pterocarpan synthase)
Source identifiers: MetaCyc RXN-13699, Rhea 58928, ModelSEED rxn46073
MetaNetX MNXR118254
